20-O-Methyl-19-chloroproansamitocin (cpd21368) in ModelSEED biochemistry

formula C26H34ClNO6, charge 0, mass 491.0; SMILES COc1cc2cc(c1Cl)NC(=O)C[C@H](O)/C(C)=C/[C@H](C)[C@@H](O)CC(=O)[C@H](OC)/C=C/C=C(\C)C2; InChIKey FDXIJEQRVYBNHT-NMOHGNPQSA-N

KEGG C20135; MetaCyc CPD-25392

Formed in:
- 19-Chloroproansamitocin <=> 20-O-Methyl-19-chloroproansamitocin (rxn16693)
- S-Adenosyl-L-methionine + 19-Chloroproansamitocin <=> S-Adenosyl-homocysteine + H+ + 20-O-Methyl-19-chloroproansamitocin (rxn57282)
Consumed in:
- Carbamoylphosphate + 20-O-Methyl-19-chloroproansamitocin <=> Phosphate + N-Demethyl-desepoxymaytansinol (rxn16694, EC 2.1.3.-)